Reactions and enzymes of one metabolic pathway
1. L-proline + holo-[Bmp1 prolyl-carrier protein] + ATP = L-prolyl-[Bmp1 prolyl-carrier protein] + AMP + diphosphate
   enzyme: L-proline-[L-prolyl-carrier protein] ligase (EC 6.2.1.53)
   note: natural substrates, protein
   ids: MetaCyc RXN-19069
2. L-prolyl-[Bmp1 prolyl-carrier protein] + oxidized electron-transfer flavoprotein + H+ = 1H-pyrrole-2-carbonyl-[Bmp1 prolyl-carrier protein] + reduced electron-transfer flavoprotein
   enzyme: L-prolyl-[peptidyl-carrier protein] dehydrogenase (EC 1.3.8.14)
   note: natural substrates, generic, protein
   ids: MetaCyc RXN-19071
3. 1H-pyrrole-2-carbonyl-[Bmp1 prolyl-carrier protein] + bromide + dioxygen + FADH2 = 5-bromo-1H-pyrrole-2-carbonyl-[Bmp1 prolyl-carrier protein] + H2O + FAD
   enzyme: no enzyme assigned
   note: natural substrates, protein
   ids: MetaCyc RXN-19094
4. 5-bromo-1H-pyrrole-2-carbonyl-[Bmp1 prolyl-carrier protein] + bromide + dioxygen + FADH2 = 4,5-dibromo-1H-pyrrole-2-carbonyl-[Bmp1 prolyl-carrier protein] + H2O + FAD
   enzyme: no enzyme assigned
   note: natural substrates, protein
   ids: MetaCyc RXN-19095
5. 4,5-dibromo-1H-pyrrole-2-carbonyl-[Bmp1 prolyl-carrier protein] + bromide + dioxygen + FADH2 = 3,4,5-tribromo-1H-pyrrole-2-carbonyl-[Bmp1 prolyl-carrier protein] + H2O + FAD
   enzyme: no enzyme assigned
   note: natural substrates, protein
   ids: MetaCyc RXN-19096
6. 3,4,5-tribromo-1H-pyrrole-2-carbonyl-[Bmp1 prolyl-carrier protein] + H2O = holo-[Bmp1 prolyl-carrier protein] + tribromopyrrole-2-carboxylate + H+
   enzyme:  (EC 3.1.2)
   note: natural substrates, protein
   ids: MetaCyc RXN-19073
7. tribromopyrrole-2-carboxylate + H+ = 2,3,4-tribromo-1H-pyrrole + CO2
   enzyme:  (EC 4.1.1)
   note: natural substrates
   ids: MetaCyc RXN-19074
Gene names in square brackets are Swiss-Prot proteins with that EC number.

Pathway: brominated pyrroles biosynthesis (MetaCyc pathway; reactions matched in BKMS-react)